MNXR129734: beta-galactosidase

Reaction: beta-D-galactose (MNXM112) + 4-Bromoisoquinoline (MNXM166326) = 4-Bromoisoquinyl-beta-D-galactopyranoside (MNXM166327) + H2O (WATER)
Not balanced or not checked.
Compounds:
- beta-D-galactose (MNXM112; chebi:27667), C6H12O6, charge 0, SMILES OC[C@H]1O[C@@H](O)[C@H](O)[C@@H](O)[C@H]1O
- 4-Bromoisoquinoline (MNXM166326; sabiorkM:25339), C9H6BrN, charge 0, SMILES BrC1=CN=CC2=CC=CC=C12
- 4-Bromoisoquinyl-beta-D-galactopyranoside (MNXM166327; sabiorkM:25318)
- H2O (WATER; mnx:WATER), H2O, charge 0, SMILES [H]O[H]
EC numbers: 3.2.1.23 (beta-galactosidase)

The same reaction in each source database:
- SABIO-RK 10457: H2O + 4-Bromoisoquinyl-beta-D-galactopyranoside = beta-D-Galactose + 4-Bromoisoquinoline
